Pathway figure: Signaling control of CAR activation
Paper: Signaling control of the constitutive androstane receptor (CAR). Hui Yang, et al. Protein Cell. 2014 Feb;5(2):113-123. PMC3956974, Figure 3
Text mining of the figure suggests these Homo sapiens genes: EGF, EGFR, PGC, GRIP1, EGR1

Caption: Signaling control of CAR activation. Chemicals illustrating activation or deactivation of a signaling pathway are denoted in blue and red, respectively
